# NFKBIA with phsophate (NF-kappa-B inhibitor alpha, NFKBIA, UniProt P25963)

Organism: Homo sapiens
Cofactors: Phosphate

## Reactions it takes part in
CHUK-IKBKB-IKBKG-phosphate complex => [NFKBIA with phsophate:NFKB1-RELA complex]
[NFKBIA with phsophate:NFKB1-RELA complex] => NFKBIA with phsophate + NFKB1-RELA complex

## Regulation
NFKB1,NFKBIA,RELA,Ub Complex with Phosphate activates (+) NFKBIA with phsophate
NFKB1,NFKBIA,RELA Complex with Phosphate activates (+) NFKBIA with phsophate